One lipid class (a kind of Ganglioside), from SwissLipids.
SMILES: O[C@H](*)[C@H](CO[*])NC(*)=O

Together, these records describe Ganglioside GD1.